Pathway figure: Important Hormones Regulating Lipid Metabolism
Paper: Important Hormones Regulating Lipid Metabolism. Dengke Zhang, et al. Molecules. 2022 Oct;27(20):7052. PMC9607181, F1
Automatic matches of the figure's words to Homo sapiens gene names (unchecked): PDK1, ELOVL6, FASN

Caption: Insulin signaling pathway mechanism. Upon insulin receptors binding to ligands, leading to self-phosphorylation, insulin receptor substrates (IRS) are recruited and phosphorylated. IRS proteins are then recruited and activate PI3K, which phosphorylates PIP2 to generate PIP3. PDK1 is then activated by PIP3, which phosphorylates Akt at Thr308. Insulin activation of Akt enhances both the synthesis and processing of SREBP (SREBP1c mainly) in hepatocytes. SREBP1c and ChREBP activate lipogenic genes such as Fasn, ACC, Scd1 and Elovl6. At low cellular ATP levels, activation of AMPK interacts with and phosphorylates SREBP1c, thus inhibiting proteolytic cleavage and nuclear translocation, and repressing DNL. Similar to SREBP1c, FoxO proteins are also the class of transcription factors downstream of INS signaling pathway, and Akt controls the activity of the FoxO proteins through a phosphorylation mechanism. FoxO1 can bind to the SREBP1c promoter directly and further affect the transcriptional activity of Sp1 and SREBP1c. FoxO1 controls the expression of the glucokinase gene which may promote the lipogenic response by increasing glucose-6-phosphate levels and activating ChREBP. FoxO6 stimulated hepatic production of microsomal triglyceride transfer protein (MTP), which catalyzed the transfer of lipid to nascent apolipoprotein B (apoB), a rate-limiting step in the nascent assembly and secretion of VLDL.
